Organism: Homo sapiens
Source: miRTarBase
Content: experimentally tested microRNA to target interactions; genes are those of the organism named

Weak evidence from HITS-CLIP, PMID 19536157 (4):
- ELN (elastin)
- MAZ (MYC associated zinc finger protein)
- SCRT1 (scratch family transcriptional repressor 1)
- SDK2 (sidekick cell adhesion molecule 2)

Weak evidence from HITS-CLIP, PMID 23313552 (3):
ATXN2, FOLR1, PPP1R10

Weak evidence from HITS-CLIP, PMID 23824327 (12):
- ACOX1 (acyl-CoA oxidase 1)
- ARHGAP18 (Rho GTPase activating protein 18)
- KLHL12 (kelch like family member 12)
- RABGEF1 (RAB guanine nucleotide exchange factor 1)
- SIN3A (SIN3 transcription regulator family member A)
- SYNGAP1 (synaptic Ras GTPase activating protein 1)
- TMEM50A (transmembrane protein 50A)
- TRMT9B (tRNA methyltransferase 9B (putative))
- TXNRD3 (thioredoxin reductase 3)
- WNT16 (Wnt family member 16)
- ZNF581 (zinc finger protein 581)
- ZNF701 (zinc finger protein 701)

Weak evidence from HITS-CLIP, PMID 24906430 (2):
- PYGO1 (pygopus family PHD finger 1)
- SPRY4 (sprouty RTK signaling antagonist 4)

Weak evidence from HITS-CLIP, PMID 27418678 (3):
AMPD3, MAF, ANO8

Weak evidence from HITS-CLIP, PMID 28735896 (1):
- AMFR (autocrine motility factor receptor)

Weak evidence from PAR-CLIP, HITS-CLIP, PMID 21572407 (1):
- NLRP9 (NLR family pyrin domain containing 9)

Weak evidence from PAR-CLIP, PMID 20371350 (5):
DNAJC24 ID4 PEG10 POLDIP2 RNF4

Weak evidence from PAR-CLIP, PMID 21572407 (3):
ARSJ, RIMOC1, VMA21

Weak evidence from PAR-CLIP, PMID 22012620 (1):
MCFD2

Weak evidence from PAR-CLIP, PMID 23446348 (3):
- HNRNPA0 (heterogeneous nuclear ribonucleoprotein A0)
- NACC2 (NACC family member 2)
- ZNF703 (zinc finger protein 703)

Weak evidence from PAR-CLIP, PMID 23592263 (17):
- FGFR4 (fibroblast growth factor receptor 4)
- FASTK (Fas activated serine/threonine kinase)
- SETD1B (SET domain containing 1B, histone lysine methyltransferase)
- PLIN3 (perilipin 3)
- IGFBP4 (insulin like growth factor binding protein 4)
- CYP2W1 (cytochrome P450 family 2 subfamily W member 1)
- PLEC (plectin)
- FEM1A (fem-1 homolog A)
- CAPN15 (calpain 15)
- SHOC2 (SHOC2 leucine rich repeat scaffold protein)
- NEK7 (NIMA related kinase 7)
- FLVCR1 (FLVCR choline and heme transporter 1)
- TXLNA (taxilin alpha)
- B4GALT5 (beta-1,4-galactosyltransferase 5)
- PIN1 (peptidylprolyl cis/trans isomerase, NIMA-interacting 1)
- CHAC1 (ChaC glutathione specific gamma-glutamylcyclotransferase 1)
- ASCL2 (achaete-scute family bHLH transcription factor 2)

Weak evidence from PAR-CLIP, PMID 26701625 (15):
- MAP4 (microtubule associated protein 4)
- UBL5 (ubiquitin like 5)
- SMTN (smoothelin)
- CAPNS1 (calpain small subunit 1)
- SIAH2 (siah E3 ubiquitin protein ligase 2)
- PFN1 (profilin 1)
- HLA-C (major histocompatibility complex, class I, C)
- FBXL18 (F-box and leucine rich repeat protein 18)
- DCAKD (dephospho-CoA kinase domain containing)
- EFNB1 (ephrin B1)
- HNRNPU (heterogeneous nuclear ribonucleoprotein U)
- SLC25A23 (solute carrier family 25 member 23)
- CNOT12 (CCR4-NOT transcription complex subunit 12)
- CDKN1A (cyclin dependent kinase inhibitor 1A)
- MSN (moesin)

Weak evidence from PAR-CLIP, PMID 27292025 (4):
RAB5C REEP4 SLC10A3 TMEM184B

microRNA: hsa-miR-6796-5p
